Organism: Escherichia coli O127:H6 (strain E2348/69 / EPEC)

Member: Fatty acid oxidation complex subunit alpha, gene fadB (E2348C_4158), UniProt B7UNH4, EC 4.2.1.17, 5.1.2.3, 5.3.3.8, 1.1.1.35
  a (3S)-3-hydroxyacyl-CoA + NAD(+) = a 3-oxoacyl-CoA + NADH + H(+) [RHEA:22432]
  a (3S)-3-hydroxyacyl-CoA = a (2E)-enoyl-CoA + H2O [RHEA:16105]
  a 4-saturated-(3S)-3-hydroxyacyl-CoA = a (3E)-enoyl-CoA + H2O [RHEA:20724]
  (3S)-3-hydroxybutanoyl-CoA = (3R)-3-hydroxybutanoyl-CoA [RHEA:21760]
  a (3Z)-enoyl-CoA = a 4-saturated (2E)-enoyl-CoA [RHEA:45900]
  a (3E)-enoyl-CoA = a 4-saturated (2E)-enoyl-CoA [RHEA:45228]
  Function: Involved in the aerobic and anaerobic degradation of long-chain fatty acids via beta-oxidation cycle. Catalyzes the formation of 3-oxoacyl-CoA from enoyl-CoA via L-3-hydroxyacyl-CoA. It can also use D-3-hydroxyacyl-CoA and cis-3-enoyl-CoA as substrate.
  Evidence for the pathway: by sequence model
Member: 3-ketoacyl-CoA thiolase, gene fadI (E2348C_2481), UniProt B7UFZ9, EC 2.3.1.16
  an acyl-CoA + acetyl-CoA = a 3-oxoacyl-CoA + CoA [RHEA:21564]
  Location: Cytoplasm
  Function: Catalyzes the final step of fatty acid oxidation in which acetyl-CoA is released and the CoA ester of a fatty acid two carbons shorter is formed.
  Evidence for the pathway: by sequence model
Member: Fatty acid oxidation complex subunit alpha, gene fadJ (E2348C_2480), UniProt B7UFZ8, EC 4.2.1.17, 5.1.2.3, 1.1.1.35
  a (3S)-3-hydroxyacyl-CoA = a (2E)-enoyl-CoA + H2O [RHEA:16105]
  a 4-saturated-(3S)-3-hydroxyacyl-CoA = a (3E)-enoyl-CoA + H2O [RHEA:20724]
  a (3S)-3-hydroxyacyl-CoA + NAD(+) = a 3-oxoacyl-CoA + NADH + H(+) [RHEA:22432]
  (3S)-3-hydroxybutanoyl-CoA = (3R)-3-hydroxybutanoyl-CoA [RHEA:21760]
  Location: Cytoplasm
  Function: Catalyzes the formation of a hydroxyacyl-CoA by addition of water on enoyl-CoA. Also exhibits 3-hydroxyacyl-CoA epimerase and 3-hydroxyacyl-CoA dehydrogenase activities.
  Evidence for the pathway: by sequence model

Pathway: fatty acid beta-oxidation (lipid metabolism) in Escherichia coli O127:H6 (strain E2348/69 / EPEC).
